Cdh11 (MGI:MGI:99217)
Organism: Mus musculus
Type: Gene Ontology causal activity model

Annotated activities:
- Cdh11 acts causally upstream of or within corticospinal tract morphogenesis [genetic interaction: PMID 22284184]
Other statements:
- Cdh11 (located in cytoplasm) [direct assay: PMID 12139922]
- Cdh11 (located in plasma membrane) [direct assay: PMID 12139922]